Organism: Mus musculus

Ligands in cell-cell communication lists:
- Nectin2 (Nectin-2): listed by OmniPath ligrecextra; PMID 27978489, 28515320, 21982860, 19815499, 27192565
- Nectin3 (Nectin-3): listed by OmniPath ligrecextra; stimulation; PMID 1313846, 30759143, 26927206, 21982860

Receptor: A0A0B4J1G6